RBM45 (Homo sapiens): relations recorded in Comparative Toxicogenomics Database
Gene-to-gene relations here were derived automatically, often by joining two papers through a shared chemical. They need not mean that one gene acts on the other.

RBM45 has its expression controlled by INS [PMID 28628672].
RBM45 has its state changed by AQP7 [PMID 11972053, 32406909]; AQP9 [PMID 11972053, 19341753, 32406909]; AS3MT [PMID 28537708, 32406909]; CTSL [PMID 23968587, 32406909]; GSTO1 [PMID 16930657, 32406909]; PNP [PMID 12928150, 19248796, 32406909]; SLCO1B1 [PMID 16479312, 32406909].
RBM45 is affected by (-)-epigallocatechin 3-gallate [PMID 22079256]; 2-palmitoylglycerol [PMID 37199045]; 3-isobutyl-1-methyl-7H-xanthine [PMID 28628672]; Arsenic [PMID 25304211]; N(alpha)-methyl-L-tryptophan [PMID 31054353]; all-trans-retinoic acid [PMID 33167477]; arsenite(3-) [PMID 32406909]; atrazine [PMID 22378314]; avobenzone [PMID 31016361]; bisphenol F [PMID 28628672]; cisplatin [PMID 27392435]; copper(II) sulfate [PMID 19549813]; dexamethasone [PMID 28628672]; indometacin [PMID 28628672]; methylmercury chloride [PMID 28001369]; niclosamide [PMID 36318118]; ozone [PMID 35430440]; paracetamol [PMID 29067470]; potassium chromate [PMID 22079256]; quercetin [PMID 21632981]; ribonucleotide; testosterone [PMID 33359661]; valproic acid [PMID 23179753, 37505509].
RBM45 is in a complex with G3BP1.